Methods to circumvent antiviral immunity
Current strategies to circumvent the antiviral immunity to optimize cancer virotherapy. Dong Ho Shin, et al. J Immunother Cancer. 2021;9(4):e002086. PMC8021759, Figure 1

Methods to circumvent antiviral immunity. Oncolytic viruses (OVs) exert their effect by infecting the cancer cells, replicating, and inducing oncolysis. Iimmunogenic cell death of the tumor subsequently activates anti-viral and anti-tumor T cells. However, viral activity is limited by the humoral, innate and adaptive cellular immune components of the host. Several approaches aim to counteract each arm of the immune system to protect the viruses and maximize tumor regression. OVs can be shielded from the humoral immune responses of B cells and the complement pathway through encapsulation OVs in protective coatings and cellular carriers, genetic modification of the viral capsid to reduce expression of common viral epitopes, and administration of bispecific engagers that can bind neutralizing antibodies and tumors cells on different ends. To confer OVs stealth characteristic, the innate immunity can be tamed through the inhibition of the anti-viral interferon (IFN) pathway, the natural killer cells and antigen presentation. T cell immunodominance from viral antigens can be overcome through nanoparticle-enveloped viral antigens and tolerogenic dendritic cells. ISG, interferon-stimulated gene; ISRE, interferon-stimulated response element; MHC, major histocompatibility complex; NK, natural killer; TAP, transporter associated with antigen processing.

Candidate Homo sapiens genes, from OCR of the figure and alias matching: CD4, KLRG1, JAK2, CDH1, IRF9, STAT2
